MPZL1: innate immunity interactions
Curated in InnateDB. Organism: Homo sapiens.

- MPZL1 interacts with ELAVL1 (physical association; MPZL1 rna). anti bait coimmunoprecipitation, epithelial cell, cervical cancer cell line, PMID 19322201